RHEA:32251: 6,7-dihydropteridine reductase

Enzyme classification: EC 1.5.1.34, 6,7-dihydropteridine reductase
Equation: (6R)-L-erythro-5,6,7,8-tetrahydrobiopterin + NAD(+) = (6R)-L-erythro-6,7-dihydrobiopterin + NADH + H(+)
Left side:
- (6R)-L-erythro-5,6,7,8-tetrahydrobiopterin [sapropterin]: CHEBI:59560; formula C9H15N5O3, charge 0; SMILES C[C@H](O)[C@H](O)[C@H]1CNc2nc(N)[nH]c(=O)c2N1
- NAD(+) [NAD(1−)]: CHEBI:57540; formula C21H26N7O14P2, charge -1; SMILES NC(=O)c1ccc[n+]([C@@H]2O[C@H](COP(=O)([O-])OP(=O)([O-])OC[C@H]3O[C@@H](n4cnc5c(N)ncnc54)[C@H](O)[C@@H]3O)[C@@H](O)[C@H]2O)c1
Right side:
- (6R)-L-erythro-6,7-dihydrobiopterin: CHEBI:43120; formula C9H13N5O3, charge 0; SMILES C[C@H](O)[C@H](O)[C@H]1CNC2=NC(N)=NC(=O)C2=N1
- NADH [NADH(2−)]: CHEBI:57945; formula C21H27N7O14P2, charge -2; SMILES NC(=O)C1=CN([C@@H]2O[C@H](COP(=O)([O-])OP(=O)([O-])OC[C@H]3O[C@@H](n4cnc5c(N)ncnc54)[C@H](O)[C@@H]3O)[C@@H](O)[C@H]2O)C=CC1
- H(+) [hydron]: CHEBI:15378; formula H, charge 1; SMILES [H+]
Reaction SMILES (left to right): [H][C@]1([C@@H](O)[C@H](C)O)CNC2=C(N1)C(=O)N/C(N)=N\2.NC(=O)C1=CC=C[N+]([C@@H]2O[C@H](COP(=O)([O-])OP(=O)([O-])OC[C@H]3O[C@@H](N4C=NC5=C4N=CN=C5N)[C@H](O)[C@@H]3O)[C@@H](O)[C@H]2O)=C1>>C[C@H](O)[C@H](O)[C@H]1CNC2=NC(N)=NC(=O)C2=N1.NC(=O)C1=CN([C@@H]2O[C@H](COP(=O)([O-])OP(=O)([O-])OC[C@H]3O[C@@H](N4C=NC5=C4N=CN=C5N)[C@H](O)[C@@H]3O)[C@@H](O)[C@H]2O)C=CC1.[H+]
Status: approved, chemically balanced.
Gene Ontology function: GO:0004155 6,7-dihydropteridine reductase activity
Cross-references: Reactome R-HSA-71130.5; MetaCyc RXN-14245; KEGG R01793
Specific form of: 5,6,7,8-tetrahydropteridine + NAD(+) = 6,7-dihydropteridine + NADH + H(+) (RHEA:17869)

Literature: PMID:4402916, PMID:191436, PMID:16875
